acrylodan
Rattus norvegicus, Comparative Toxicogenomics Database, MeSH C038518

Interactions in context:
- [Cholecystokinin analog binds to acrylodan] which binds to and results in increased activity of CCKAR protein (PMID 16779661)
- MGST1 protein affects the metabolism of [acrylodan co-treated with Glutathione] (PMID 12470677)
